LTP2, non-specific lipid-transfer protein 2 (Arabidopsis thaliana)

Lipid-related gene in the LIPID MAPS Proteome Database (LMP010669). Gene ID 818435. UniProt Q9S7I3.

Synonyms: cdf3; cell growth defect factor-3; LIPID TRANSFER PROTEIN; lipid transfer protein 2; LP2; LTP2; T6A23.27; T6A23_27
Alternate names: non-specific lipid-transfer protein 2
Summary: Involved in lipid transfer between membranes. Belongs to a family of Lipid transfer proteins. Sequence similarity to other plant/Arabidopsis LPT genes but highest similarity to LPT1. Stress and pathogen-inducible motifs found in the upstream region. Expressed in flower, leaves and siliques but absent in roots. Predicted to be a member of PR-14 pathogenesis-related protein family with the following members: At2g38540/LTP1, At2g38530/LTP2, At5g59320/LTP3, At5g59310/LTP4, At3g51600/LTP5, At3g08770/LTP6, At2g15050/LTP7, At2g18370/LTP8, At2g15325/LTP9, At5g01870/LTP10, At4g33355/LTP11, At3g51590/LTP12, At5g44265/LTP13, At5g62065/LTP14, At4g08530/LTP15.
Function: Plant non-specific lipid-transfer proteins transfer phospholipids as well as galactolipids across membranes. May play a role in wax or cutin deposition in the cell walls of expanding epidermal cells and certain secretory tissues (By similarity). {ECO:0000250}.
Similarity: Belongs to the plant LTP family. {ECO:0000305}.
GO function: lipid binding (IEA)
GO process: phospholipid transfer to membrane (NAS); programmed cell death (IGI); response to water deprivation (IEP)
GO component: endosome (IDA); Golgi apparatus (IDA); plasma membrane (IDA); trans-Golgi network (IDA)
Domains: Bifunctional inhibitor/plant lipid transfer protein/seed storage helical domain; Plant lipid transfer protein/Par allergen